# Sphingomyelin phosphodiesterase (gene SMPD1, UniProt P17405, HMDBP00776, locus 11p15.4-p15.1); also called Acid sphingomyelinase, aSMase

Organism: Homo sapiens
Type: enzyme
EC: 3.1.4.12, 3.1.4.3
Location: Lysosome
General function: Involved in hydrolase activity
Specific function: Converts sphingomyelin to ceramide. Also has phospholipase C activities toward 1,2-diacylglycerolphosphocholine and 1,2-diacylglycerolphosphoglycerol. Isoform 2 and isoform 3 have lost catalytic activity.
Domains: Metallophos (PF00149)

## Reactions
Sphingomyelin + Water = N-acylsphingosine + Phosphorylcholine (experimental data)
Sphingomyelin + Water = N-Acylsphingosine + Phosphorylcholine (experimental data; R02541)

## Associated metabolites
SM(d18:1/18:0); Phosphorylcholine; Water; Cer(d18:1/12:0); Cer(d18:1/18:1(9Z)); Cer(d18:1/16:0); Cer(d18:1/18:0); Cer(d18:1/20:0); Cer(d18:1/22:0); Cer(d18:1/24:1(15Z)); Cer(d18:1/26:0); Cer(d18:1/24:0); Cer(d18:1/25:0); SM(d18:1/16:0); SM(d18:0/16:0); Cer(d18:1/23:0); Dihydroceramide; Cer(t18:0/16:0); Cer(d18:0/12:0); Cer(d18:0/14:0); Cer(d18:0/16:0); Cer(d18:0/18:0); Cer(d18:0/18:1(11Z)); Cer(d18:0/18:1(9Z)); Cer(d18:0/20:0); Cer(d18:0/22:0); Cer(d18:0/22:1(13Z)); Cer(d18:0/23:0); Cer(d18:0/24:0); Cer(d18:0/24:1(15Z)); Cer(d18:0/25:0); Cer(d18:0/26:0); Cer(d18:0/26:1(17Z)); Cer(d18:1/14:0); Cer(d18:1/18:1(11Z)); Cer(d18:1/22:1(13Z)); LysoSM(d18:1); SM(d16:1/24:1(15Z)); SM(d17:1/24:0); SM(d17:1/24:1(15Z)); SM(d18:1/24:0); SM(d18:1/26:0); SM(d19:1/24:1(15Z)); LysoSM(d18:0); SM(d18:0/12:0); SM(d18:0/14:0); SM(d18:0/18:0); SM(d18:0/18:1(11Z)); SM(d18:0/18:1(9Z)); SM(d18:0/20:0); SM(d18:0/22:0); SM(d18:0/22:1(13Z)); SM(d18:0/23:0); SM(d18:0/24:0); SM(d18:0/24:1(15Z)); SM(d18:1/12:0); SM(d18:1/14:0); SM(d18:1/18:1(11Z)); SM(d18:1/18:1(9Z)); SM(d18:1/20:0); SM(d18:1/22:0); SM(d18:1/22:1(13Z)); SM(d18:1/23:0); SM(d18:1/24:1(15Z)); 3-O-Sulfogalactosylceramide (d18:1/24:0); Galabiosylceramide (d18:1/9Z-18:1); Galabiosylceramide (d18:1/16:0); Galabiosylceramide (d18:1/18:0); Galabiosylceramide (d18:1/20:0); Galabiosylceramide (d18:1/22:0); Galabiosylceramide (d18:1/24:1(15Z)); Galabiosylceramide (d18:1/26:1(17Z)); Galabiosylceramide (d18:1/26:0); Galabiosylceramide (d18:1/24:0); Galabiosylceramide (d18:1/25:0); LacCer(d18:1/12:0); LacCer(d18:1/24:1(15Z)); LacCer(d18:1/26:1(17Z)); LacCer(d18:1/26:0); LacCer(d18:1/25:0); Trihexosylceramide (d18:1/12:0); Trihexosylceramide (d18:1/9Z-18:1); Trihexosylceramide (d18:1/16:0); Trihexosylceramide (d18:1/18:0); Trihexosylceramide (d18:1/20:0); Trihexosylceramide (d18:1/22:0); Trihexosylceramide (d18:1/24:1(15Z)); Trihexosylceramide (d18:1/26:1(17Z)); Trihexosylceramide (d18:1/24:0); Trihexosylceramide (d18:1/25:0); Tetrahexosylceramide (d18:1/12:0); Tetrahexosylceramide (d18:1/9Z-18:1); Tetrahexosylceramide (d18:1/16:0); Tetrahexosylceramide (d18:1/18:0); Tetrahexosylceramide (d18:1/20:0); Tetrahexosylceramide (d18:1/22:0); Tetrahexosylceramide (d18:1/24:1(15Z)); Tetrahexosylceramide (d18:1/26:1(17Z)); Tetrahexosylceramide (d18:1/26:0); Tetrahexosylceramide (d18:1/24:0); Tetrahexosylceramide (d18:1/25:0); GlcCer(d18:1/12:0); GlcCer(d18:1/9Z-18:1); GlcCer(d18:1/16:0); GlcCer(d18:1/18:0); GlcCer(d18:1/20:0); GlcCer(d18:1/22:0); GlcCer(d18:1/24:1(15Z)); GlcCer(d18:1/26:1(17Z)); GlcCer(d18:1/26:0); GlcCer(d18:1/24:0); GlcCer(d18:1/25:0); LacCer(d18:1/16:0); Galactosylceramide (d18:1/16:0); Galactosylceramide (d18:1/18:0); Galactosylceramide (d18:1/20:0); Galactosylceramide (d18:1/22:0); Galactosylceramide (d18:1/24:1(15Z)); Galactosylceramide (d18:1/26:1(17Z)); Galactosylceramide (d18:1/18:1(9Z)); LacCer(d18:1/18:0); Lactosyceramide (d18:1/18:1(9Z)); LacCer(d18:1/22:0); LacCer(d18:1/24:0); Inositol-P-ceramide; Mannosyl-diinositol-phosphorylceramide; Mannosyl-inositol-phosphorylceramide; 3-O-Sulfogalactosylceramide (d18:1/12:0); 3-O-Sulfogalactosylceramide (d18:1/14:0); 3-O-Sulfogalactosylceramide (d18:1/16:0); 3-O-Sulfogalactosylceramide (d18:1/18:0); 3-O-Sulfogalactosylceramide (d18:1/20:0); 3-O-Sulfogalactosylceramide (d18:1/22:0); 3-O-Sulfogalactosylceramide (d18:1/18:1(9Z)); 3-O-Sulfogalactosylceramide (d18:1/24:1(15Z)); 3-O-Sulfogalactosylceramide (d18:1/26:1(17Z)); Galactosylceramide (d18:1/12:0); Galactosylceramide (d18:1/14:0); SM(d18:1/26:1(17Z)); SM(d18:0/14:1(9Z)(OH)); SM(d18:0/16:1(9Z)(OH)); SM(d18:0/16:1(9Z)); SM(d18:0/20:2(11Z,14Z)); SM(d18:0/22:1(13Z)(OH)); SM(d18:0/22:2(13Z,16Z)(OH)); SM(d18:0/22:3(10Z,13Z,16Z)); SM(d18:0/24:1(15Z)(OH)); Desipramine (PMID 14689449, 14960314, 15705795, 16803890, 7945993, 20502000)

## Pathways
Lysosome (map04142); sphingolipid metabolism

## Gene Ontology
Biological process: response to drug; cell death; positive regulation of apoptotic process; nervous system development; glycosphingolipid metabolic process; signal transduction; ceramide biosynthetic process; negative regulation of MAP kinase activity; positive regulation of protein dephosphorylation; response to cocaine; sphingomyelin catabolic process; sphingomyelin metabolic process; termination of signal transduction
Cellular component: extracellular space; lysosomal lumen; lamellar body
Function: hydrolase activity, acting on ester bonds; catalytic activity; hydrolase activity; lipase activity; phospholipase activity; sphingomyelin phosphodiesterase activity
Molecular function: hydrolase activity, acting on glycosyl bonds; sphingomyelin phosphodiesterase activity
Process: metabolic process; organophosphate metabolic process; phospholipid metabolic process; sphingomyelin metabolic process; sphingomyelin catabolic process

## References
PMID 16554811, PMID 1840600, PMID 1292508, PMID 1740330, PMID 8407868, PMID 2555181, PMID 9030779, PMID 12631268, PMID 18088425, PMID 1718266, PMID 2023926, PMID 1885770, PMID 1391960, PMID 1301192, PMID 1618760, PMID 8051942, PMID 8680412, PMID 8693491, PMID 8664904, PMID 9266408, PMID 12369017, PMID 12556236, PMID 15221801, PMID 15241805, PMID 16010684, PMID 15877209, PMID 16472269, PMID 19405096